# exo-cleaving rubber dioxygenase
EC 1.13.11.85
Class: Oxidoreductases > Acting on single donors with incorporation of molecular oxygen (oxygenases) > With incorporation of two atoms of oxygen
Systematic name: cis-1,4-polyisoprene:oxygen dioxygenase [(4Z,8Z)-4,8-dimethyl-12-oxotrideca-4,8-dienal-forming]
Also called: roxA (gene name); heme-dependent rubber oxygenase (ambiguous)

## Reaction
* cis-1,4-polyisoprene + n O2 = n (4Z,8Z)-4,8-dimethyl-12-oxotrideca-4,8-dienal

## Reactions in KEGG
* cis-1,4-Polyisoprene + n Oxygen <=> n (4Z,8Z)-4,8-Dimethyl-12-oxotrideca-4,8-dienal (R11999)

## Substrates
* cis-1,4-polyisoprene; O2

## Products
* (4Z,8Z)-4,8-dimethyl-12-oxotrideca-4,8-dienal

## Comment
* The enzyme, studied mainly from the bacterium Xanthomonas sp. 35Y, catalyses the cleavage of the double bonds in natural and synthetic rubber (cis-1,4-polyisoprene polymers), generating ends that contain ketone and aldehyde groups. The enzyme from Xanthomonas sp. 35Y contains two c-type cytochromes. It attacks the substrate from its end, producing a single product of 15 carbons.

## Orthologs
* exo-cleaving rubber dioxygenase (roxA, K22690)

## History
* EC 1.13.11.85 created 2018

## References
* Tsuchii A and Takeda K. Rubber-degrading enzyme from a bacterial culture. Appl Environ Microbiol 56:269-74 (1990) PMID:16348100
* Jendrossek D and Reinhardt S. Sequence analysis of a gene product synthesized by Xanthomonas sp. during growth  on natural rubber latex. FEMS Microbiol Lett 224:61-5 (2003) PMID:12855168
* Braaz R et al. Novel type of heme-dependent oxygenase catalyzes oxidative cleavage of rubber (poly-cis-1,4-isoprene). Appl Environ Microbiol 70:7388-95 (2004) PMID:15574940
* Braaz R et al. Heme-dependent rubber oxygenase RoxA of Xanthomonas sp. cleaves the carbon backbone of poly(cis-1,4-Isoprene) by a dioxygenase mechanism. Appl Environ Microbiol 71:2473-8 (2005) PMID:15870336
* Seidel J et al. Structure of the processive rubber oxygenase RoxA from Xanthomonas sp. Proc Natl Acad Sci U S A 110:13833-8 (2013) PMID:23922395
* Birke J and Jendrossek D. Rubber oxygenase and latex clearing protein cleave rubber to different products and use different cleavage mechanisms. Appl Environ Microbiol 80:5012-20 (2014) PMID:24907333
